Adipose-Specific PPARA Knockout Mice Have Increased Lipogenesis by PASK–SREBP1 Signaling and a Polarity Shift to Inflammatory Macrophages in White Adipose Tissue
Adipose-Specific PPARα Knockout Mice Have Increased Lipogenesis by PASK–SREBP1 Signaling and a Polarity Shift to Inflammatory Macrophages in White Adipose Tissue. Terry D. Hinds, et al. Cells. 2022 Jan;11(1):4. PMC8750478, F9

Schematic diagram of the proposed pathway in male mice by which PPARα inhibition of the PASK–SREBP-1 axis reduces lipogenesis, inflammation, and cholesterol esterification. In adipocytes, PPARα inhibits PASK expression and activation of SREBP-1. Typically, the SREBP-1 transcription factor, when activated, is truncated to the mature form, which can bind to sterol response elements (SREs) in gene promoters to control the expression of genes for lipogenesis (stearoyl-coenzyme A desaturase 1 (SCD1) and fatty acid synthase (FAS)) and cholesterol metabolism (Abca1, Abcg1, and Scarb1). The loss of PPARα in adipose tissue causes a significant increase in iNOS, which mediates the switch of macrophage polarity from anti-inflammatory M2 to pro-inflammatory M1. Abbreviations: PPARα, peroxisome proliferator-activated receptor-alpha; SREBP-1, sterol regulatory element-binding protein-1; PASK, Per-Arnt-Sim Kinase; CE, cholesterol ester; SRE, sterol response element.

Possible Homo sapiens genes, matched automatically to the figure's text: PASK, PPARA, FAS, ABCA1, ABCG1, SCARB1, SOAT1
